Increase, Urinary bladder calculi
Key event 793, AOP-Wiki

Level of organisation: Organ
Cell type: urinary bladder
Component: process cystolithiasis (MP:0011625), object Calculi (D002137), action increased
Downstream events: Increase, Cytotoxicity (urothelial cells)

Part of:
- Urinary bladder calculi leading to urothelial papillomas and carcinomas (in mouse and rat) (AOP 121, as molecular initiating event)